Osmoregulated periplasmic glucan (OPG) biosynthesis in Caulobacter vibrioides (strain ATCC 19089 / CIP 103742 / CB 15) (Caulobacter crescentus)

Class: Glycan metabolism

Member: Glucans biosynthesis glucosyltransferase H, gene opgH (CC_2018), UniProt Q9A6R5, EC 2.4.1.-
  Location: Cell inner membrane; Multi-pass membrane protein
  Function: Involved in the biosynthesis of osmoregulated periplasmic glucans (OPGs).
  Evidence for the pathway: by sequence model
